A drug

## Properties
Formula: C6H8N2O2S
Exact mass: 172.0306
Mol weight: 172.21

## Efficacy
Antibacterial, Folic acid biosynthesis inhibitor

## Targets
dihydropteroate synthase

## Pathways of the targets
Folate biosynthesis (ko00790)

## Class
Antibacterial
DG01787  Sulfonamide antibacterial
DG01784  Short-acting sulfonamide

The drug described above: Sulfanilamide (INN)
KEGG drug D08543
Also called: Sulfamine; Streptocid (TN); AVC (TN)

## Classification
Anatomical Therapeutic Chemical (ATC) classification > D DERMATOLOGICALS > D06 ANTIBIOTICS AND CHEMOTHERAPEUTICS FOR DERMATOLOGICAL USE > D06B CHEMOTHERAPEUTICS FOR TOPICAL USE > D06BA Sulfonamides > D06BA05 Sulfanilamide
Anatomical Therapeutic Chemical (ATC) classification > J ANTIINFECTIVES FOR SYSTEMIC USE > J01 ANTIBACTERIALS FOR SYSTEMIC USE > J01E SULFONAMIDES AND TRIMETHOPRIM > J01EB Short-acting sulfonamides > J01EB06 Sulfanilamide
Risk category of Japanese OTC drugs > Second-class OTC drugs > Inorganic and organic chemicals > Sulfamine
Drug groups > Antibacterial > DG01787  Sulfonamide antibacterial > DG01784  Short-acting sulfonamide
Antimicrobials > Antibacterials > Folic acid biosynthesis inhibitor > Short-acting sulfonamide

## Comment
Sulfonamide
Same as: C07458
ATC code: D06BA05 J01EB06

## Cross-references
CAS: 63-74-1
PubChem: 96025228
ChEBI: 45373
PDB-CCD: SAN[PDBj]
LigandBox: D08543
J-GLOBAL: J4.829A
